MNXR95913: L arabinoase extracellular transport

Reaction: aldehydo-L-arabinose [side 1] = aldehydo-L-arabinose [side 2]
Mass and charge balanced. Transport between compartments.
Compounds:
- aldehydo-L-arabinose (MNXM734859; chebi:6182), C5H10O5, charge 0, SMILES O=C[C@H](O)[C@@H](O)[C@@H](O)CO

The same reaction in each source database:
- BiGG ARAB_Lt (L arabinoase extracellular transport): L-Arabinose [cytosol] = L-Arabinose [extracellular]
- BiGG ARBtex (L-arabinose transport via diffusion (extracellular to periplasm)): L-Arabinose [periplasm] = L-Arabinose [extracellular]
- BiGG EX_arab__L_e (L-Arabinose exchange): L-Arabinose [model boundary] = L-Arabinose [extracellular]
